lactose + GDP-beta-L-fucose = beta-D-galactosyl-(1->4)-[alpha-L-fucosyl-(1->3)]-D-glucose + GDP + H(+)
Rhea reaction RHEA:62888

Left side:
- lactose: CHEBI:17716; formula C12H22O11, charge 0; SMILES OC[C@H]1O[C@@H](O[C@H]2[C@H](O)[C@@H](O)C(O)O[C@@H]2CO)[C@H](O)[C@@H](O)[C@H]1O
- GDP-beta-L-fucose [GDP-β-L-fucose(2−)]: CHEBI:57273; formula C16H23N5O15P2, charge -2; SMILES C[C@@H]1O[C@H](OP(=O)([O-])OP(=O)([O-])OC[C@H]2O[C@@H](n3cnc4c(=O)[nH]c(N)nc43)[C@H](O)[C@@H]2O)[C@@H](O)[C@H](O)[C@@H]1O
Right side:
- beta-D-galactosyl-(1->4)-[alpha-L-fucosyl-(1->3)]-D-glucose [3-fucosyllactose]: CHEBI:90065; formula C18H32O15, charge 0; SMILES C[C@@H]1O[C@@H](O[C@H]2[C@H](O[C@@H]3O[C@H](CO)[C@H](O)[C@H](O)[C@H]3O)[C@@H](CO)OC(O)[C@@H]2O)[C@@H](O)[C@H](O)[C@@H]1O
- GDP [GDP(3−)]: CHEBI:58189; formula C10H12N5O11P2, charge -3; SMILES Nc1nc2c(ncn2[C@@H]2O[C@H](COP(=O)([O-])OP(=O)([O-])[O-])[C@@H](O)[C@H]2O)c(=O)[nH]1
- H(+) [hydron]: CHEBI:15378; formula H, charge 1; SMILES [H+]
Reaction SMILES (left to right): OC[C@H]1O[C@@H](O[C@H]2[C@H](O)[C@@H](O)C(O)O[C@@H]2CO)[C@H](O)[C@@H](O)[C@H]1O.C[C@@H]1O[C@H](OP(=O)([O-])OP(=O)([O-])OC[C@H]2O[C@@H](N3/C=N\C4=C3N=C(N)NC4=O)[C@H](O)[C@@H]2O)[C@@H](O)[C@H](O)[C@@H]1O>>C[C@@H]1O[C@@H](O[C@H]2[C@H](O[C@@H]3O[C@H](CO)[C@H](O)[C@H](O)[C@H]3O)[C@@H](CO)OC(O)[C@@H]2O)[C@@H](O)[C@H](O)[C@@H]1O.NC1=NC2=C(N=CN2[C@@H]2O[C@H](COP(=O)([O-])OP(=O)([O-])[O-])[C@@H](O)[C@H]2O)C(=O)N1.[H+]
Status: approved, chemically balanced.

Enzymes curated in Swiss-Prot (8 proteins, 5 organisms):
- Homo sapiens (Human): FUT3, 3-galactosyl-N-acetylglucosaminide 4-alpha-L-fucosyltransferase FUT3 (P21217; physiological direction left-to-right; experimental; PMID:1977660); FUT6, 4-galactosyl-N-acetylglucosaminide 3-alpha-L-fucosyltransferase FUT6 (P51993; physiological direction left-to-right; experimental; PMID:1520296)
- Bos taurus (Bovine): FUT3, 3-galactosyl-N-acetylglucosaminide 4-alpha-L-fucosyltransferase FUT3 (Q11126; physiological direction left-to-right; by similarity)
- Gorilla gorilla gorilla (Western lowland gorilla): FUT6, 4-galactosyl-N-acetylglucosaminide 3-alpha-L-fucosyltransferase FUT6 (Q8HYJ6; physiological direction left-to-right; by similarity)
- Pan troglodytes (Chimpanzee): FUT3, 3-galactosyl-N-acetylglucosaminide 4-alpha-L-fucosyltransferase FUT3 (O19058; physiological direction left-to-right; by similarity); FUT6, 4-galactosyl-N-acetylglucosaminide 3-alpha-L-fucosyltransferase FUT6 (P56434; physiological direction left-to-right; by similarity)
- Pongo pygmaeus (Bornean orangutan): FUT3, 3-galactosyl-N-acetylglucosaminide 4-alpha-L-fucosyltransferase FUT3 (Q8HYJ5; physiological direction left-to-right; by similarity); FUT6, 4-galactosyl-N-acetylglucosaminide 3-alpha-L-fucosyltransferase FUT6 (Q9GKU6; physiological direction left-to-right; by similarity)

Literature: PMID:1977660
